Transcription factor: RFX5 (regulatory factor X5)
Organism: Homo sapiens
Source: CollecTRI
Content: signed transcription factor to target gene interactions collected from curated and text-mined resources

Activated targets (1):
- HLA-DRA (major histocompatibility complex, class II, DR alpha): DoRothEA-A, GOA, IntAct, SIGNOR, TRRUST; PMID 10586057, 11258423, 7744245

Repressed targets (1):
- COL1A2 (collagen type I alpha 2 chain): DoRothEA-A, ExTRI, HTRI, TRRUST; PMID 12968017, 15247294, 16464847, 23079621

Targets with no sign in the literature, counted as activated by default (24):
- HLA-DPB1 (major histocompatibility complex, class II, DP beta 1): TRRUST; PMID 11258423
- HLA-DPA1 (major histocompatibility complex, class II, DP alpha 1): TRRUST; PMID 11258423
- HLA-DOB (major histocompatibility complex, class II, DO beta): TRRUST; PMID 11258423
- HLA-DMA (major histocompatibility complex, class II, DM alpha): TRRUST; PMID 11258423, 7495736
- HLA-DMB (major histocompatibility complex, class II, DM beta): TRRUST; PMID 11258423, 7495736
- HLA-E (major histocompatibility complex, class I, E): ExTRI, HTRI, NTNU curated; PMID 10779326, 11258423, 12618906, 12697811, 14678199, 17611194, 8717517, 9401005, 9806546
- HLA-G (major histocompatibility complex, class I, G): ExTRI; PMID 14678199
- RFX5 (regulatory factor X5): ExTRI; PMID 12697811
- SIN3B (SIN3 transcription regulator family member B): ExTRI; PMID 24709079
- HLA-DRB1 (major histocompatibility complex, class II, DR beta 1): TRRUST; PMID 11258423, 18723135
- SIRT1 (sirtuin 1): ExTRI; PMID 23079621
- HLA-DQB1 (major histocompatibility complex, class II, DQ beta 1): TRRUST; PMID 11258423, 18723135
- HLA-DRB3 (major histocompatibility complex, class II, DR beta 3): TRRUST; PMID 11258423
- HLA-DOA (major histocompatibility complex, class II, DO alpha): TRRUST; PMID 11258423
- HLA-DRB4 (major histocompatibility complex, class II, DR beta 4): TRRUST; PMID 11258423
- HLA-DRB5 (major histocompatibility complex, class II, DR beta 5): TRRUST; PMID 11258423
- HDAC2 (histone deacetylase 2): TRRUST; PMID 16464847
- CIITA (class II major histocompatibility complex transactivator): ExTRI; PMID 10913187, 12618906, 12697811, 15247294, 9177217
- CR2 (complement C3d receptor 2): HTRI; PMID 12444129
- HLA-F (major histocompatibility complex, class I, F): HTRI; PMID 14678199
- HLA-DQA2 (major histocompatibility complex, class II, DQ alpha 2): TRRUST; PMID 11258423
- HLA-DQB2 (major histocompatibility complex, class II, DQ beta 2): TRRUST; PMID 11258423
- IFNG (interferon gamma): ExTRI, TRRUST; PMID 12968017, 15247294
- HLA-DQA1 (major histocompatibility complex, class II, DQ alpha 1): TRRUST; PMID 11258423
